# Epoxyqueuosine reductase (queG, b4166, UniProt P39288)

Organism: Escherichia coli K-12 MG1655
EC: 1.17.99.6
General function: queuosine biosynthetic process
Specific function: Catalyzes the conversion of epoxyqueuosine (oQ) to queuosine (Q), which is a hypermodified base found in the wobble positions of tRNA(Asp), tRNA(Asn), tRNA(His) and tRNA(Tyr).

## Gene Ontology
Function: 4 iron, 4 sulfur cluster binding; cytoplasm; epoxyqueuosine reductase activity; metal ion binding; queuosine biosynthetic process